Candidate Homo sapiens genes, from OCR of the figure and alias matching: JAK2, JAK3, STAT6, JAK1, TYK2, STAT5B, STAT4, STAT1, STAT3, STAT5A, STAT2

Caption: The regulatory mechanism of BMX-ARHGAP in the properties of GC stem cells. BMX-ARHGAP fusion gene activates JAK/STAT3 signaling pathway through BMX-SH2 protein to maintain the stemness of GC stem cells, thereby inducing the tumorigenicity of GC stem cells
Paper: BMX-ARHGAP fusion protein maintains the tumorigenicity of gastric cancer stem cells by activating the JAK/STAT3 signaling pathway. Xiao-Feng Xu, et al. Cancer Cell Int. 2019;19:133. PMC6525346, Fig. 6
Pathway figure: Regulatory mechanism of BMX-ARHGAP in the properties of GC stem cells
